Traf5: innate immunity interactions
Curated in InnateDB. Organism: Mus musculus.

Complex of 5 interactors (physical association). anti bait coimmunoprecipitation, B cell, B-lymphoma cell line, PMID 20614026
TNFRSF4 physically interacts with Traf5 (physical interaction). anti tag coimmunoprecipitation, kidney cell line, PMID 9488716
Tnfrsf13b interacts with Traf5 (physical association). anti bait coimmunoprecipitation, B cell, spleen, PMID 20676093
Traip physically interacts with Traf5 (physical interaction). pull down, kidney cell line, PMID 17544371